Lungs
Organism: Homo sapiens
Source: UniProt tissue, tissue

Members (10):
CCDC39, HKDC1, HPS5, NEDD9, OAS1, RSPH1, RSPH4A, SEZ6L, SLC17A4, SPATA9